Pathway figure: PI3K/Akt/mTOR pathway in lung cancer; oncogenic alterations, therapeutic opportunities, challenges, and a glance at the application of nanoparticles
Paper: The PI3K/Akt/mTOR pathway in lung cancer; oncogenic alterations, therapeutic opportunities, challenges, and a glance at the application of nanoparticles. Mohammad-Javad Sanaei, et al. Transl Oncol. 2022 Apr;18:101364. PMC8850794, F3
Text mining of the figure suggests these Mus musculus genes: ras, oh, Pten

Caption: The chemical structure and the target of PI3K/Akt/mTOR inhibitors in a lung tumor cell. Several types of PI3K/Akt/mTOR inhibitors target the components of this pathway from PI3K (GDC-0941, PX-866, and BKM120) to Akt (perifosine and MK-2206), and mTORC1 (rapamycin, temsirolimus, and everolimus) in order to disrupt the overactivated signaling.
